Relations of Homo sapiens ALAS1 in Comparative Toxicogenomics Database, through Pathway Commons
Gene-to-gene relations here were derived automatically, often by joining two papers through a shared chemical. They need not mean that one gene acts on the other.

ALAS1 has its expression controlled by INS [PMID 15123725, 28628672]; PPARA [PMID 11267664, 18719978, 19710929].
ALAS1 has its state changed by LONP1.
ALAS1 is affected by 17beta-estradiol [PMID 16684588, 20106945]; 2,3,7,8-tetrachlorodibenzodioxine [PMID 18163543, 19692669, 20106945, 21632981, 21786751, 25975270 and 1 more]; 3,3',4,4',5-pentachlorobiphenyl [PMID 19692669, 21703328]; 3-isobutyl-1-methyl-7H-xanthine [PMID 28628672]; 4,6-dioxoheptanoic acid [PMID 21659532]; Arsenic Trioxide [PMID 15725085, 15894607, 29633893]; HEME [PMID 21659532]; N-methyl-4-phenylpyridinium [PMID 24810058]; Protease Inhibitors [PMID 21659532]; Rosiglitazone [PMID 25572481]; S-(1,2-dichlorovinyl)-L-cysteine [PMID 33725128]; Selenium [PMID 19244175]; T-2 toxin [PMID 34581912]; aflatoxin B1 [PMID 30157460]; all-trans-retinoic acid [PMID 15498508, 15894607, 16140955, 17218384, 33167477]; amiodarone [PMID 19774075]; antimycin A [PMID 33512557]; benzo[a]pyrene [PMID 19770486, 20106945, 21569818, 21632981, 22761424, 32234424 and 2 more]; bisphenol A [PMID 21786754, 25181051, 28628672, 30903817, 32145629]; cobalt dichloride [PMID 19320972]; copper(II) sulfate [PMID 19549813]; cyclosporin A [PMID 25562108, 27989131]; dexamethasone [PMID 28628672]; dicrotophos [PMID 28302478]; doxorubicin [PMID 19915844, 29803840].
ALAS1 is affected by ethyl methanesulfonate [PMID 23649840]; hydrazine [PMID 30517741]; hyperforin [PMID 24259679]; indometacin [PMID 28628672]; isoniazide [PMID 27438535, 30517741]; isotretinoin [PMID 20436886]; lead(0) [PMID 37386098]; methyl methanesulfonate [PMID 23649840, 26011545]; methyltestosterone [PMID 27344345]; naphthoquinone [PMID 23811387]; paracetamol [PMID 21420995]; perfluorohexanesulfonic acid [PMID 23567314]; perfluorononanoic acid [PMID 23567314]; perfluorooctane-1-sulfonic acid [PMID 23567314, 27153767, 32588087]; perfluorooctanoic acid [PMID 19162173, 28511854, 37302725]; phenobarbital [PMID 9222176, 15629111, 19084549, 19159669, 19162173, 19270015 and 3 more]; phorbol 13-acetate 12-myristate [PMID 15797241]; pirinixic acid [PMID 19710929]; quercetin [PMID 21632981]; rifampicin [PMID 24259679, 24552687]; sodium arsenite [PMID 25493608, 25879800, 29361514]; tamibarotene [PMID 15498508]; tert-butyl hydroperoxide [PMID 21659532]; thimerosal [PMID 27188386]; trichostatin A [PMID 28542535].
ALAS1 is affected by urethane [PMID 28818685]; valproic acid [PMID 29154799, 29501571]; vorinostat [PMID 22083351].